Reaction: (R)-carnitine + (9E)-octadecenoyl-CoA = CoA + (9E)-octadec-9-enoylcarnitine
Mass and charge balanced.
Compounds:
- (R)-carnitine (MNXM1105737; chebi:16347), C7H15NO3, charge 0, SMILES C[N+](C)(C)C[C@H](O)CC(=O)[O-]
- (9E)-octadecenoyl-CoA (MNXM1364156; chebi:77537), C39H64N7O17P3S, charge -4, SMILES CCCCCCCC/C=C/CCCCCCCC(=O)SCCNC(=O)CCNC(=O)[C@H](O)C(C)(C)COP(=O)([O-])OP(=O)([O-])OC[C@H]1O[C@@H](N2C=NC3=C2N=CN=C3N)[C@H](O)[C@@H]1OP(=O)([O-])[O-]
- CoA (MNXM727276; chebi:57287), C21H32N7O16P3S, charge -4, SMILES CC(C)(COP(=O)([O-])OP(=O)([O-])OC[C@H]1O[C@@H](N2C=NC3=C2N=CN=C3N)[C@H](O)[C@@H]1OP(=O)([O-])[O-])[C@@H](O)C(=O)NCCC(=O)NCCS
- (9E)-octadec-9-enoylcarnitine (MNXM8576; chebi:86038), C25H47NO4, charge 0, SMILES CCCCCCCC/C=C/CCCCCCCC(=O)OC(CC(=O)[O-])C[N+](C)(C)C

The same reaction in each source database:
- BiGG: Coenzyme A + Elaidic carnitine = L-Carnitine + 9E-Octadecenoic Acid

Names: Carnitine O-Palmitoyltransferase; Carnitine O-Acetyltransferase

Source identifiers: BiGG HMR_2666, BiGG HMR_2668
MetaNetX MNXR158556
